Organism: Nitrosopumilus maritimus (strain SCM1)

Sub-pathway: L-isoleucine from 2-oxobutanoate
Step 2 of 4: Ketol-acid reductoisomerase (NADP(+)), gene ilvC (Nmar_0959), UniProt A9A2E4, EC 1.1.1.86
  (2R)-2,3-dihydroxy-3-methylbutanoate + NADP(+) = (2S)-2-acetolactate + NADPH + H(+) [RHEA:22068]
  (2R,3R)-2,3-dihydroxy-3-methylpentanoate + NADP(+) = (S)-2-ethyl-2-hydroxy-3-oxobutanoate + NADPH + H(+) [RHEA:13493]
  Cofactors: Mg(2+)
  Evidence for the pathway: by sequence model

Pathway: L-isoleucine biosynthesis (amino-acid biosynthesis) in Nitrosopumilus maritimus (strain SCM1).
